# Cocaine addiction - Homo sapiens (human)
KEGG pathway hsa05030
Organism: Homo sapiens (human) (Eukaryotes > Animals > Mammals > Primates)
Class: Human Diseases > Substance dependence

Drug addiction is a chronic, relapsing disorder in which compulsive drug-seeking and drug-taking behavior persists despite serious negative consequences.There is strong evidence that the dopaminergic system that projects from the ventral tegmental area (VTA) of the midbrain to the nucleus accumbens (NAc), and to other forebrain sites, is the major substrate of reward and reinforcement for both natural rewards and addictive drugs. Cocaine binds strongly to the dopamine-reuptake transporter, preventing the reuptake of dopamine into the nerve terminal. Because of this blocking effect, dopamine remains at high concentrations in the synapse and continues to affect adjacent neurons, producing the characteristic cocaine "high." Activated D1 receptor activates the PKA signaling pathway, and this pathway plays a critical role in mediating the behavioral responses to cocaine administration. Cocaine-induced neuroadaptations, including dopamine depletion, may underlie craving and hedonic dysregulation.

Interactions and regulation
  L-Glutamate activates GRM2/GRM3.
  GRM2/GRM3 activates GNAI1/GNAI2/GNAI3.
  GNAI1/GNAI2/GNAI3 inhibits ADCY5.
  ADCY5 activates 3',5'-Cyclic AMP.
  3',5'-Cyclic AMP activates PRKACA/PRKACB/PRKACG.
  Dopamine activates DRD1 and DRD2.
  DRD2 activates GNAI1/GNAI2/GNAI3.
  DRD1 activates GNAS.
  GNAS activates ADCY5.
  Cocaine (USP) inhibits SLC6A3.
  PRKACA/PRKACB/PRKACG activates CREB3 group (CREB3, CREB1, ATF2, ATF6B, CREB3L4, ATF4, CREB3L2, CREB3L3, CREB3L1, CREB5).
  CREB3 group induces expression of PDYN and BDNF.
  GPSM1 inhibits GNAI1/GNAI2/GNAI3.
  RGS9 inhibits GNAI1/GNAI2/GNAI3.
  GRIN3A group (GRIN3A, GRIN3B, GRIN1, GRIN2A, GRIN2B, GRIN2C, GRIN2D) binds DLG4.
  CDK5R1 binds CDK5.
  CDK5 activates DLG4 and PPP1R1B by phosphorylation.
  PPP1R1B inhibits PRKACA/PRKACB/PRKACG.
  The complex of JUN + FOSB induces expression of GRIA2, NFKB1/RELA and CDK5.

Genes
  CDK5 (1020): cyclin dependent kinase 5 [K02090; EC 2.7.11.22]
  CREB3 (10488): cAMP responsive element binding protein 3 [K09048]
  ADCY5 (111): adenylate cyclase 5 [K08045; EC 4.6.1.1]
  GRIN3A (116443): glutamate ionotropic receptor NMDA type subunit 3A [K05213]
  GRIN3B (116444): glutamate ionotropic receptor NMDA type subunit 3B [K05214]
  CREB1 (1385): cAMP responsive element binding protein 1 [K05870]
  ATF2 (1386): activating transcription factor 2 [K04450]
  ATF6B (1388): activating transcription factor 6 beta [K09049]
  CREB3L4 (148327): cAMP responsive element binding protein 3 like 4 [K09048]
  DDC (1644): dopa decarboxylase [K01593; EC 4.1.1.28, 4.1.1.105]
  DLG4 (1742): discs large MAGUK scaffold protein 4 [K11828]
  DRD1 (1812): dopamine receptor D1 [K04144]
  DRD2 (1813): dopamine receptor D2 [K04145]
  FOSB (2354): FosB proto-oncogene, AP-1 transcription factor subunit [K09029]
  GPSM1 (26086): G protein signaling modulator 1 [K15839]
  GNAI1 (2770): G protein subunit alpha i1 [K04630]
  GNAI2 (2771): G protein subunit alpha i2 [K04630]
  GNAI3 (2773): G protein subunit alpha i3 [K04630]
  GNAS (2778): GNAS complex locus [K04632]
  GRIA2 (2891): glutamate ionotropic receptor AMPA type subunit 2 [K05198]
  GRIN1 (2902): glutamate ionotropic receptor NMDA type subunit 1 [K05208]
  GRIN2A (2903): glutamate ionotropic receptor NMDA type subunit 2A [K05209]
  GRIN2B (2904): glutamate ionotropic receptor NMDA type subunit 2B [K05210]
  GRIN2C (2905): glutamate ionotropic receptor NMDA type subunit 2C [K05211]
  GRIN2D (2906): glutamate ionotropic receptor NMDA type subunit 2D [K05212]
  GRM2 (2912): glutamate metabotropic receptor 2 [K04605]
  GRM3 (2913): glutamate metabotropic receptor 3 [K04605, K04606]
  JUN (3725): Jun proto-oncogene, AP-1 transcription factor subunit [K04448]
  MAOA (4128): monoamine oxidase A [K00274; EC 1.4.3.4]
  MAOB (4129): monoamine oxidase B [K00274; EC 1.4.3.4]
  ATF4 (468): activating transcription factor 4 [K04374]
  NFKB1 (4790): nuclear factor kappa B subunit 1 [K02580]
  PDYN (5173): prodynorphin [K15840]
  PRKACA (5566): protein kinase cAMP-activated catalytic subunit alpha [K04345; EC 2.7.11.11]
  PRKACB (5567): protein kinase cAMP-activated catalytic subunit beta [K04345; EC 2.7.11.11]
  PRKACG (5568): protein kinase cAMP-activated catalytic subunit gamma [K04345; EC 2.7.11.11]
  RELA (5970): RELA proto-oncogene, NF-kB subunit [K04735]
  BDNF (627): brain derived neurotrophic factor [K04355]
  CREB3L2 (64764): cAMP responsive element binding protein 3 like 2 [K09048]
  SLC6A3 (6531): solute carrier family 6 member 3 [K05036]
  SLC18A1 (6570): solute carrier family 18 member A1 [K08155]
  SLC18A2 (6571): solute carrier family 18 member A2 [K08155]
  TH (7054): tyrosine hydroxylase [K00501; EC 1.14.16.2]
  PPP1R1B (84152): protein phosphatase 1 regulatory inhibitor subunit 1B [K15494]
  CREB3L3 (84699): cAMP responsive element binding protein 3 like 3 [K09048]
  RGS9 (8787): regulator of G protein signaling 9 [K13765]
  CDK5R1 (8851): cyclin dependent kinase 5 regulatory subunit 1 [K11716]
  CREB3L1 (90993): cAMP responsive element binding protein 3 like 1 [K09048]
  CREB5 (9586): cAMP responsive element binding protein 5 [K09047]

Compounds on the reference map, across all species
L-Glutamate; Hydrogen peroxide; L-Tyrosine; 3,4-Dihydroxy-L-phenylalanine; 3',5'-Cyclic AMP; 3,4-Dihydroxyphenylacetate; Dopamine

Drugs
  Cocaine (USP); Cocaine hydrochloride (JP18/USP); Pyrovalerone hydrochloride (USAN)

Related pathways
  Dopaminergic synapse

References
  Ron D and Jurd R. The "ups and downs" of signaling cascades in addiction. Sci STKE 2005:re14 (2005) doi:10.1126/stke.3092005re14
  Cunha-Oliveira T et al. Cellular and molecular mechanisms involved in the neurotoxicity of opioid and psychostimulant drugs. Brain Res Rev 58:192-208 (2008) doi:10.1016/j.brainresrev.2008.03.002
  Chen JC et al. Molecular mechanisms of psychostimulant addiction. Chang Gung Med J 32:148-54 (2009)
  Nestler EJ. Is there a common molecular pathway for addiction? Nat Neurosci 8:1445-9 (2005) doi:10.1038/nn1578
  Bowers MS et al. Activator of G protein signaling 3: a gatekeeper of cocaine sensitization and drug seeking. Neuron 42:269-81 (2004) doi:10.1016/S0896-6273(04)00159-X
  Rahman Z et al. RGS9 modulates dopamine signaling in the basal ganglia. Neuron 38:941-52 (2003) doi:10.1016/S0896-6273(03)00321-0
  Horger BA et al. Enhancement of locomotor activity and conditioned reward to cocaine by brain-derived neurotrophic factor. J Neurosci 19:4110-22 (1999) doi:10.1523/JNEUROSCI.19-10-04110.1999
  Mash DC et al. Dopamine transport function is elevated in cocaine users. J Neurochem 81:292-300 (2002) doi:10.1046/j.1471-4159.2002.00820.x
  McClung CA and Nestler EJ. Regulation of gene expression and cocaine reward by CREB and DeltaFosB. Nat Neurosci 6:1208-15 (2003) doi:10.1038/nn1143
  McClung CA et al. DeltaFosB: a molecular switch for long-term adaptation in the brain. Brain Res Mol Brain Res 132:146-54 (2004) doi:10.1016/j.molbrainres.2004.05.014
  Ang E et al. Induction of nuclear factor-kappaB in nucleus accumbens by chronic cocaine administration. J Neurochem 79:221-4 (2001) doi:10.1046/j.1471-4159.2001.00563.x
  Bibb JA et al. Effects of chronic exposure to cocaine are regulated by the neuronal protein Cdk5. Nature 410:376-80 (2001) doi:10.1038/35066591
  Chao J and Nestler EJ. Molecular neurobiology of drug addiction. Annu Rev Med 55:113-32 (2004) doi:10.1146/annurev.med.55.091902.103730
